OptFlux repository model iCyc792: Geraniol degradation
Organism: an organism that the file does not name
2 reactions and 1 gene.
The model file names no subsystems; reactions are grouped by the subsystem or pathway that their identifiers have in BiGG, VMH, KEGG or MetaCyc, so a group may be only a fragment of its pathway.

1. 7-methyl-3-oxo-6-octenoyl-CoA:acetyl-CoA C-acyltransferase (rxn07880), EC 2.3.1.16
   CoA + 7-Methyl-3-oxo-6-octenoyl-CoA <=> Acetyl-CoA + 5-Methylhex-4-enoyl-CoA  (cytosol)
   Genes: PCC7424_0494

2. 3-methylcrotonyl-CoA:acetyl-CoA C-acyltransferase (rxn07884), EC 2.3.1.16
   CoA + 5-Methyl-3-oxo-4-hexenoyl-CoA <=> Acetyl-CoA + Dimethylacryloyl-CoA  (cytosol)
   Genes: PCC7424_0494